# The Microcin J25 (Microsin J25) Family (TC 9.A.52)

Transporter Classification Database family. Class 9: Incompletely Characterized Transport Systems; subclass 9.A: Recognized transporters of unknown biochemical mechanism.

Microcin J25 (MccJ25) is a cyclic peptide of 21 unmodified amino acis residues produced by a fecal strain of Escherichia coli. It is mainly directed to Enterobacteriaceae, including several pathogenic E. coli, Salmonella and Shigella strains. Rintoul et al., 2001 showed that MccJ25 acts on the cytoplasmic membrane of Salmonella newport cells, producing alterations of the membrane permeability, and subsequent ion gradient dissipation. This initiates the growth inhibition process. This suggests that the disruption of the cytoplasmic memrbane gradient is closely related to the bactericidal activity of MccJ25.The structures of Microcin J25 is known (1S7P_A; 5T56-A-D).

Lasso peptides exist naturally in a threaded state as rotaxanes, and can be cleaved in their loop regions to serve as building blocks for catenanes. Mutagenesis of the lasso peptide microcin J25 with two cysteine residues followed by cleavage of the peptide with trypsin led to a [1]rotaxane structure that self-assembled into a [3]catenane and [4]catenane in aqueous solution. The [3]catenane represents the smallest ring size of a catenane composed solely of polypeptide segments. The NMR structure of the [3]catenane was determined, suggesting that burial of hydrophobic residues may be a driving force for assembly of the catenane structure (Allen and Link 2016).

There are several lasso peptides, all of similar size and general characteristics. These have not all been shown to affect bacterial membrane permeability, but many of them are antimicrobial. Although homology has not been established, some similarity in their primary amino acid sequences has been noted. These peptides are listed in this family (Carson et al. 2023).

The reaction probably catalyzed by MccJ25 is:

cations (in) ⇌ cations (out)